RHEA:15281: cholestenol Delta-isomerase

Enzyme classification: EC 5.3.3.5, cholestenol Delta-isomerase
Equation: lathosterol = 5alpha-cholest-8-en-3beta-ol
Left side:
- lathosterol [5α-cholest-7-en-3β-ol]: CHEBI:17168; formula C27H46O, charge 0; SMILES CC(C)CCC[C@@H](C)[C@H]1CC[C@H]2C3=CC[C@H]4C[C@@H](O)CC[C@]4(C)[C@H]3CC[C@]12C
Right side:
- 5alpha-cholest-8-en-3beta-ol [5α-cholest-8-en-3β-ol]: CHEBI:16608; formula C27H46O, charge 0; SMILES CC(C)CCC[C@@H](C)[C@H]1CC[C@H]2C3=C(CC[C@]12C)[C@@]1(C)CC[C@H](O)C[C@@H]1CC3
Reaction SMILES (left to right): [H][C@@]12C/C=C3\[C@]([H])(CC[C@@]4(C)[C@@]3([H])CC[C@]4([H])[C@H](C)CCCC(C)C)[C@@]1(C)CC[C@H](O)C2>>[H][C@@]12CCC3=C(CC[C@@]4(C)[C@@]3([H])CC[C@]4([H])[C@H](C)CCCC(C)C)[C@@]1(C)CC[C@H](O)C2
Status: approved, chemically balanced.
Gene Ontology function: GO:0047750 cholestenol delta-isomerase activity
Cross-references: Reactome R-HSA-6807052.4; MetaCyc RXN66-25; KEGG R03353

Enzymes curated in Swiss-Prot (7 proteins, 7 organisms):
- Homo sapiens (Human): EBP, 3-beta-hydroxysteroid-Delta(8),Delta(7)-isomerase (Q15125; physiological direction left-to-right; experimental; PMID:12760743, PMID:8798407, PMID:9894009)
- Mus musculus (Mouse): Ebp, 3-beta-hydroxysteroid-Delta(8),Delta(7)-isomerase (P70245; physiological direction left-to-right; experimental; PMID:8798407)
- Arabidopsis thaliana (Mouse-ear cress): At1g20050, Probable 3-beta-hydroxysteroid-Delta(8),Delta(7)-isomerase (O48962)
- Cavia porcellus (Guinea pig): EBP, 3-beta-hydroxysteroid-Delta(8),Delta(7)-isomerase (Q60490; physiological direction left-to-right; by similarity)
- Dictyostelium discoideum (Social amoeba): ebp, Probable 3-beta-hydroxysteroid-Delta(8),Delta(7)-isomerase (Q55E32; physiological direction left-to-right; by similarity)
- Oryza sativa subsp. japonica (Rice): Os01g0103600, Probable 3-beta-hydroxysteroid-Delta(8),Delta(7)-isomerase (Q9FTZ2)
- Rattus norvegicus (Rat): Ebp, 3-beta-hydroxysteroid-Delta(8),Delta(7)-isomerase (Q9JJ46; physiological direction left-to-right; by similarity)

Literature: PMID:5810070, PMID:12133002, PMID:8798407
